A KEGG ortholog group

Functional classification:
KEGG Orthology (KO) > Brite Hierarchies > Protein families: genetic information processing > Ribosome biogenesis
Ribosome biogenesis > Eukaryotic type > Pre-60S particles > Other pre-60S particles

This ortholog is rRNA-processing protein CGR1.
KEGG ortholog K14822
Symbol: CGR1

Genes in model organisms:
Homo sapiens (human): CCDC86
Mus musculus (house mouse): Ccdc86
Drosophila melanogaster (fruit fly): CG14210
Caenorhabditis elegans (nematode): Y40B1B.7
Saccharomyces cerevisiae (budding yeast): CGR1
Rattus norvegicus (rat): Ccdc86
Danio rerio (zebrafish): ccdc86
Schizosaccharomyces pombe (fission yeast): cgr1

References:
Moy TI et al. Identification of a role for Saccharomyces cerevisiae Cgr1p in pre-rRNA processing and 60S ribosome subunit synthesis. Microbiology 148:1081-90 (2002) PMID:11932453
